Drug: Tyloxapol (JAN/USP/INN)
KEGG drug D03261
Also called: Alevaire (TN)

[Efficacy]
  Expectorant, Surfactant

[Classification]
  Anatomical Therapeutic Chemical (ATC) classification > R RESPIRATORY SYSTEM > R05 COUGH AND COLD PREPARATIONS > R05C EXPECTORANTS, EXCL. COMBINATIONS WITH COUGH SUPPRESSANTS > R05CA Expectorants > R05CA01 Tyloxapol
  Therapeutic category of drugs in Japan > 2  Agents affecting individual organs > 22  Respiratory organ agents > 229  Miscellaneous > 2290  Miscellaneous

[Comment]
  Therapeutic category: 2290
  ATC code: R05CA01
  Product: D03261<JP>

[Cross-references]
  CAS: 25301-02-4
  PubChem: 17397414
  NIKKAJI: J429.178F
